# Jejunum
Organism: Homo sapiens
Source: UniProt tissue, tissue

Members (36):
- ADCY10, ADM2, ANXA13, AQP10, ARHGEF12, ASIC5, B3GALT5, B3GNT3, CACNA1C, CACNA2D3, COL21A1, COMMD5, ENPP7, FABP2, FABP6, GIPC3, GPBAR1, HACD1, KMT2E, MOGAT3, NMU, OSBPL3, OSBPL7, PARVG, RASL11A, REG4, SLC15A4, SLC39A4, SLC46A1, SLC4A5, SSTR1, SSTR2, TM4SF4, TMEM100, TRPV6, ZG16